Proposed role of molecular and small molecule chaperones in proteostasis
Chaperone-Based Therapies for Disease Modification in Parkinson's Disease. Erik L. Friesen, et al. Parkinsons Dis. 2017;2017:5015307. PMC5585656, Figure 1

Proposed role of molecular and small molecule chaperones in proteostasis. At baseline, Hsp90 is bound to HSF-1, maintaining its inactive state. In the presence of proteotoxic stress, or the addition of Hsp90 inhibitors (i.e., geldanamycin, 17-AAG, and SNX compounds), active HSF-1 dissociates from Hsp90 and translocates into the nucleus where it induces Hsp70 expression. Inducible Hsp70 family members direct proteasomal degradation through a pathway mediated by CHIP, Parkin, and other E3 ligases. This process is inhibited by BAG family members and promoted by small molecule HSF-1 activators including celastrol and carbenoxolone. In response to proteotoxic stress, chaperones also direct misfolded proteins for degradation via the autophagy-lysosome system, through interactions with various cochaperones (chaperone-mediated autophagy). Chaperone/cochaperone complexes can also function to disaggregate already formed protein aggregates. The pharmacological chaperones, ambroxol, and isofagomine increase glucocerebrosidase (GCase) activity in the lysosome to further promote the process of chaperone-mediated autophagy. Chaperone functions within the endoplasmic reticulum and mitochondria are regulated by the specific members of the Hsp70 family, HSPA5 and HSPA9, respectively.

Possible Homo sapiens genes, matched automatically to the figure's text: HSPA5, HSPA8, HSPA9
